NHEJ1 (nonhomologous end-joining factor 1)
Signalling relations curated in SPIKE. Organism: Homo sapiens.

- Member of: NHEJ secondary complex (complex); NHEJ (complex)
- Interacts with: NHEJ1 [PMID 16439205]; NHEJ1 [PMID 16439205]; H2AX [PMID 18064046]